Tricarboxylic acid cycle in Lysinibacillus sphaericus (strain C3-41)

Class: Carbohydrate metabolism

Sub-pathway: oxaloacetate from (S)-malate (quinone route)
Step 1 of 1: Probable malate:quinone oxidoreductase, gene mqo (Bsph_4711), UniProt B1HNU2, EC 1.1.5.4
  (S)-malate + a quinone = a quinol + oxaloacetate [RHEA:46012]
  Cofactors: FAD
  Evidence for the pathway: by sequence model
